# Long-chain-fatty-acid--CoA ligase (fadD, PA3299); also called Long-chain acyl-CoA synthetase, Acyl-CoA synthetase

Organism: Pseudomonas aeruginosa PAO1
Location: Membrane; Peripheral membrane protein.
General function: Involved in catalytic activity
Specific function: Catalyzes the esterification, concomitant with transport, of exogenous long-chain fatty acids into metabolically active CoA thioesters for subsequent degradation or incorporation into phospholipids

## Reactions
Coenzyme A + a 2,3,4- saturated fatty acid + Adenosine triphosphate => Adenosine monophosphate + Pyrophosphate + a 2,3,4-saturated fatty acyl CoA?
octanoate + ATP + coenzyme A => octanoyl-CoA + AMP + diphosphate
Odd-Straight-Chain-234-Sat-FA + ATP + coenzyme A => Odd-Saturated-Fatty-Acyl-CoA + AMP + diphosphate
3-Methyl-Saturated-Fatty-Acids + coenzyme A + ATP => 3-Methyl-Saturated-Fatty-Acyl-CoA + AMP + diphosphate
Long-Chain-Fatty-Acids + coenzyme A + ATP => Long-Chain-Acyl-CoAs + diphosphate + AMP
CPD66-39 + coenzyme A + ATP => Saturated-Fatty-Acyl-CoA + diphosphate + AMP
R2OH-Straight-Chain-234-Sat-FA + ATP + coenzyme A => R2-2OH-Straight-Chain-234-Sat-FA-CoA + AMP + diphosphate
2-Me-Branched-234-Sat-FA + coenzyme A + ATP => 2-Me-Branched-234-Sat-Fatty-Acyl-CoA + diphosphate + AMP

## Metabolites
(2E)-Hexadecenoyl-CoA; (2E)-Tetradecenoyl-CoA; Adenosine monophosphate; Adenosine triphosphate; Caprylic acid; Coenzyme A; Decanoate (N-C10:0); Decanoyl-CoA (N-C10:0CoA); Dodecanoate (N-C12:0); Hexanoate (N-C6:0); Hexanoyl-CoA; Hydrogen ion; Lauroyl-CoA; Myristic acid; Octadecanoate (N-C18:0); Octadecenoate (N-C18:1); Octadecenoyl-CoA (N-C18:1CoA); Octanoyl-CoA; Palmitic acid; Palmitoleic acid; Palmityl-CoA; Pyrophosphate; Stearic acid; Stearoyl-CoA; tetradecanoate (n-C14:0); Tetradecanoyl-CoA; Tetradecenoate (N-C14:1); Vaccenic acid

## Gene Ontology
Function: catalytic activity
Process: metabolic process